MNXR170395: reaction in the MetaNetX namespace

Reaction: 3-oxo-(5Z)-dodecenoyl-[ACP] (MNXM1090816) + NADPH (MNXM738702) = (3R)-hydroxy-(5Z)-dodecenoyl-[ACP] (MNXM1090817) + NADP(+) (MNXM5)
Not balanced or not checked.
Compounds:
- 3-oxo-(5Z)-dodecenoyl-[ACP] (MNXM1090816; rheaG:14042)
- NADPH (MNXM738702; chebi:57783), C21H26N7O17P3, charge -4, SMILES NC(=O)C1=CN([C@@H]2O[C@H](COP(=O)([O-])OP(=O)([O-])OC[C@H]3O[C@@H](N4C=NC5=C4N=CN=C5N)[C@H](OP(=O)([O-])[O-])[C@@H]3O)[C@@H](O)[C@H]2O)C=CC1
- (3R)-hydroxy-(5Z)-dodecenoyl-[ACP] (MNXM1090817; rheaG:14043)
- NADP(+) (MNXM5; chebi:58349), C21H25N7O17P3, charge -3, SMILES NC(=O)C1=CC=C[N+]([C@@H]2O[C@H](COP(=O)([O-])OP(=O)([O-])OC[C@H]3O[C@@H](N4C=NC5=C4N=CN=C5N)[C@H](OP(=O)([O-])[O-])[C@@H]3O)[C@@H](O)[C@H]2O)=C1

The same reaction in each source database:
- Rhea 54944: 3-oxo-(5Z)-dodecenoyl-[ACP] + NADPH + H(+) = (3R)-hydroxy-(5Z)-dodecenoyl-[ACP] + NADP(+)
